Glycerophospholipid metabolism in Chlorobium limicola (strain DSM 245 / NBRC 103803 / 6330)

Class: Membrane lipid metabolism

Member: Glycerol-3-phosphate dehydrogenase [NAD(P)+], gene gpsA (Clim_2416), UniProt B3EI28, EC 1.1.1.94
  dihydroxyacetone phosphate + NADH + H(+) => sn-glycerol 3-phosphate + NAD(+) [RHEA:11092]
  dihydroxyacetone phosphate + NADPH + H(+) => sn-glycerol 3-phosphate + NADP(+) [RHEA:11096]
  Location: Cytoplasm
  Function: Catalyzes the reduction of the glycolytic intermediate dihydroxyacetone phosphate (DHAP) to sn-glycerol 3-phosphate (G3P), the key precursor for phospholipid synthesis.
  Evidence for the pathway: by sequence model
